Pathway figure: Mechanisms by which mild mitochondrial uncoupling protects neurons against oxidative stress, excitotoxicity and the accumulation of disease-related self-aggregating proteins such as amyloid Beta-peptide, Tau and Alpha-synuclein
Paper: DNP, Mitochondrial Uncoupling and Neuroprotection: A Little Dab’ll Do Ya. John G. Geisler, et al. Alzheimers Dement. ;13(5):582-591. PMC5337177, Figure 2
Possible Homo sapiens genes, matched automatically to the figure's text: BDNF, MCU, SOD2, SIRT3, MTOR, ARC, FOS, TFAM, TSC2

Caption: Mechanisms by which mild mitochondrial uncoupling protects neurons against oxidative stress, excitotoxicity and the accumulation of disease-related self-aggregating proteins such as amyloid β-peptide, Tau and α-synuclein. Mild uncoupling resulting from activation of endogenous uncoupling proteins (UCP) or pharmacological agents such as 2,4-dinitrophenol (DNP) triggers an adaptive bioenergetic stress response (ABSR) involving multiple signaling pathways and organelles. The ABSR involves activation of kinases, and transcription factors such as CREB, PGC-1α and NF-kB which, in turn, induce the expression of genes encoding proteins that enhance stress resistance and neuroplasticity including: the immediate early gene products Fos and Arc; the neurotrophic factor BDNF; the antioxidant enzyme SOD2; the regulator of mitochondrial biogenesis TFAM; an inhibitor of the mTOR pathway (TSC2). CamK, calcium/calmodulin-dependent kinase; ClC7, chloride channel 7; GLUT3, glucose transporter 3; MCLN, mucolipin; TPC2, two pore channel 2; MCT2, monocarboxylic acid transporter 2; vATPase, vesicular ATPase.
